MAP2K7 (Homo sapiens): relations recorded in INOH
The pairs below are inferred automatically from reactions and complexes. Any citations are for those, not for the pair itself. Where INOH names a whole class, such as kinases, every member is listed, tested or not.

MAP2K7 changes the state of AKT1 [PMID 13678960, 15996891, 16303314]; AKT2 [PMID 13678960, 15996891, 16303314]; AKT3 [PMID 13678960, 15996891, 16303314].
MAP2K7 controls phosphorylation of AKT1 [PMID 15996891, 16303314]; AKT2 [PMID 15996891, 16303314]; AKT3 [PMID 15996891, 16303314].
MAP2K7 has its phosphorylation controlled by MAP3K1 [PMID 9312068, 9639556, 11306453, 14665666, 23312004, 24719451 and 2 more]; MAP3K7 [PMID 8533096, 11390361, 12217523, 12620219, 14665666, 15837794 and 2 more].
MAP2K7 has its state changed by MAP3K1 [PMID 8974401, 9215629, 9312068, 9362518, 9384583, 9564042 and 10 more].